Holo-AsbD-Proteins (cpd27257) in ModelSEED biochemistry

formula C14H26N3O8PR2S, charge 0; SMILES *[NH2+][C@@H](COP(=O)([O-])OCC(C)(C)[C@@H](O)C(=O)NCCC(=O)NCCS)C(*)=O

Synonyms: a holo-[AsbD acyl-carrier protein]

MetaCyc Holo-AsbD-Proteins

Formed in:
- CoA + Apo-AsbD-Proteins <=> Adenosine 3-5-bisphosphate + H+ + Holo-AsbD-Proteins (rxn21032)
- 34-DHB-AsbD-Proteins + N-citryl-spermidine <=> H+ + 3,4-dihydroxybenzoate-spermidine-citrate + Holo-AsbD-Proteins (rxn21035)
- 34-DHB-AsbD-Proteins + N8,N'8-citryl-bis(spermidine) <=> H+ + N1-(3,4-dihydroxybenzoyl)-N8,N'8-citryl-bis(spermidine) + Holo-AsbD-Proteins (rxn21040)
Consumed in:
- 3,4-dihydroxybenzoate-adenylate + Holo-AsbD-Proteins <=> AMP + H+ + 34-DHB-AsbD-Proteins (rxn21034)